ARL4A: innate immunity interactions
Curated in InnateDB. Organism: Homo sapiens.

ARL4A interacts with EGR1 (physical association; ARL4A dna). chromatin immunoprecipitation assay, monocyte, peripheral blood, PMID 19374776
ARL4A interacts with SP1 (physical association; ARL4A dna). chromatin immunoprecipitation assay, monocyte, peripheral blood, PMID 19374776